GJB1: innate immunity interactions
Curated in InnateDB. Organism: Homo sapiens.

APP interacts with GJB1 (physical association). protein array, PMID 21832049